Organism: Homo sapiens
Specific function: Plays an important role in cellular zinc homeostasis as a zinc transporter. Regulated in response to zinc availability (By similarity).

Pathways:
Mineral absorption (map04978)

Gene Ontology:
Biological process: cellular response to zinc ion starvation; transmembrane transport; cellular zinc ion homeostasis
Cellular component: recycling endosome membrane; integral to membrane; apical plasma membrane; cytoplasmic membrane-bounded vesicle; plasma membrane
Molecular function: zinc ion transmembrane transporter activity

Protein: Zinc transporter ZIP4 (gene SLC39A4, UniProt Q6P5W5, HMDBP11937, locus 8q24.3); also called Solute carrier family 39 member 4, Zrt- and Irt-like protein 4, ZIP-4